SynGO synapse annotation of Rps13
GO-CAM causal activity model. Organism: Rattus norvegicus.
Rationale: 374 different proteins that copurify with a PSD fraction where identfied by LC-MS/MS. RS13_RAT was found among these proteins. For proteins coming from datasets derived from PSD (detergent-resistant synaptic junctions) preparations without defined selection / enrichment of the pre- or postsynaptic compartment we cannot assign these proteins to excitatory and/or inhibitory nor to the presynapse or / and postsynapse without further information.. Experimental description: "PSD fractions were prepared from rat forebrains largely as previously described (4, 9)." p. 21004

Annotated activities:
1. activity of Rps13 [cell fractionation, mass spectrometry: PMID 15020595]
   occurs in: synapse (part of forebrain) [PMID 15020595]

Gene products: Rps13